MNXR103814: RE3163

Reaction: (2E,11Z,14Z)-eicosatrienoyl-CoA (MNXM145821) + H2O (WATER) = (3S)-hydroxy-eicosa-cis,cis-11,14-dienoyl-CoA (MNXM730900)
Mass and charge balanced.

The same reaction in each source database:
- BiGG RE3163C (RE3163): H2O H2O + Trans,cis,cis-2,11,14-eicosatrienoyl-CoA = (3S)-hydroxy-eicosa-cis,cis-11,14-dienoyl-CoA
